Disease: SBCAD deficiency
KEGG disease H00375
Also called: Short-branched-chain acyl-CoA dehydrogenase deficiency
Category: Inherited metabolic disorder

Short-branched-chain acyl-CoA dehydrogenase (SBCAD) deficiency is an autosomal recessive disorder of isoleucine catabolism, caused by mutations in the ACADSB gene. SBCAD dehydrogenates 2-methylbutyryl-CoA as part of the degradation of isoleucine in mitochondria.

Genes:
  ACADSB (acyl-CoA dehydrogenase short/branched chain)

Pathways:
  Valine, leucine and isoleucine degradation (hsa00280)

Networks:
  Valine, leucine and isoleucine degradation (nt06024)

Parent group:
  Disorders of mitochondrial fatty-acid oxidation
  Secondary hyperammonemia
  Mitochondrial disease

Classification:
  Human diseases in ICD-11 classification > 05 Endocrine, nutritional or metabolic diseases > Metabolic disorders > Inborn errors of metabolism > 5C50  Inborn errors of amino acid or other organic acid metabolism
  Pathway-based classification of diseases > Amino acid metabolism > nt06024  Valine, leucine and isoleucine degradation

Cross-references:
  ICD-11: 5C50.E0
  MeSH: C566487
  OMIM: 610006

References:
  Andresen BS et al. Isolated 2-methylbutyrylglycinuria caused by short/branched-chain acyl-CoA dehydrogenase deficiency: identification of a new enzyme defect, resolution of its molecular basis, and evidence for distinct acyl-CoA dehydrogenases in isoleucine and valine metabolism. Am J Hum Genet 67:1095-103 (2000) doi:10.1086/303105
  Madsen PP et al. Short/branched-chain acyl-CoA dehydrogenase deficiency due to an IVS3+3A>G mutation that causes exon skipping. Hum Genet 118:680-90 (2006) doi:10.1007/s00439-005-0070-4
